Reaction: H(+) (MNXM1) + (E)-sinapate (MNXM726760) + choline (MNXM90) = O-sinapoylcholine (MNXM2431) + H2O (WATER)
Mass and charge balanced.

The same reaction in each source database:
- KEGG: Sinapine + H2O <=> Sinapate + Choline
- MetaCyc: H2O + O-sinapoylcholine => H+ + choline + sinapate
- Rhea: O-sinapoylcholine + H2O = (E)-sinapate + choline + H(+)
- ModelSEED: H2O + Sinapine = H+ + Choline + Sinapate

Names: sinapoylcholine sinapohydrolase; Sinapoylcholine sinapohydrolase; R02381; aromatic choline esterase; sinapine esterase
EC numbers: 3.1.1.49 (sinapine esterase)
Source identifiers: KEGG R02381, MetaCyc SINAPINE-ESTERASE-RXN, Rhea 10016, ModelSEED rxn01714
MetaNetX MNXR107478
